Organism: Pseudomonas paraeruginosa PA7
EC: 5.3.1.9
Copies in the complex: 2

Reactions catalysed
β-D-fructofuranose 6-phosphate => β-D-Glucose 6-phosphate
β-D-Glucose 6-phosphate <=> β-D-fructofuranose 6-phosphate
β-D-Glucose 6-phosphate => Fructose 6-phosphate

Enzyme or complex: phosphoglucose isomerase (Glucose-6-phosphate isomerase, pgi, UniProt A6VCI8)